# Gibberellin A3
KEGG compound C01699
Also called: Gibberellic acid; Gibberellin

Properties:
- Formula: C19H22O6
- Exact mass: 346.1416
- Mol weight: 346.37

Reactions:
- UDP-glucose + Gibberellin A3 <=> UDP + Gibberellin 2-O-beta-D-glucoside (R03680, EC 2.4.1.176)
- Gibberellin A5 <=> Gibberellin A3 (R06347, EC 1.14.11.-)
- Gibberellin A7 <=> Gibberellin A3 (R06618)

Pathways:
- Diterpenoid biosynthesis (map00904)
- Biosynthesis of secondary metabolites (map01110)

Classification:
- Lipids > PR  Prenol lipids > PR01 Isoprenoids > PR0104 C20 isoprenoids (diterpenes) > PR010417 Gibberellins
- Phytochemical compounds > Terpenoids > Diterpenoids (C20) > Gibberellins
- Pesticides > Pesticides > Plant growth regulators > Others
- Secondary metabolites in pathway maps [br08011.html] > Biosynthetic pathways and modules of secondary metabolites

Cross-references:
- CAS: 77-06-5
- PubChem: 4839
- ChEBI: 28833
- LIPIDMAPS: LMPR0104170002
- KNApSAcK: C00000003
- PDB-CCD: GA3[PDBj]
- J-GLOBAL: J8.602I
